Relations between molecules in a Homo sapiens pathway from HumanCyc.
These relations were computed from reaction records, so a cited paper may support only one of the underlying steps.

AUH catalyses a step that precedes the step catalysed by HMGCLL1 [PMID 11738050, 22865860]; HMGCL [PMID 3082934, 8027038, 11129331, 11738050, 12434311].
BCAT1 catalyses a step that precedes the step catalysed by BCKDHA, BCKDHB, DBT, DLD [PMID 2365818, 6933702, 9621512].
BCAT2 catalyses a step that precedes the step catalysed by BCKDHA, BCKDHB, DBT [PMID 1429740, 2188967, 2365818, 2914958, 6933702, 7918575 and 8 more]; DLD [PMID 1429740, 1542694, 2188967, 2365818, 2914958, 6933702 and 9 more].
Each of BCKDHA, BCKDHB, DBT, DLD catalyses a step that precedes the step catalysed by IVD [PMID 1429740, 2365818, 2914958, 7640268, 9214289].
IVD catalyses a step that precedes the step catalysed by MCCC1, MCCC2 [PMID 3597357, 6928646, 7356336, 7640268, 9214289, 11170888 and 3 more].
Each of MCCC1, MCCC2 catalyses a step that precedes the step catalysed by AUH [PMID 3082934, 7356336, 11170888, 11181649, 11406611, 11738050 and 2 more].
trans-3-methylglutaconyl-CoA is consumed under control of AUH [PMID 3082934, 11738050, 12434311].
2-oxoglutarate(2-) is consumed under control of BCAT1 [PMID 6933702, 9165094, 16141215]; BCAT2 [PMID 6933702, 9165094, 11170829, 11264579, 12269802].
hydrogencarbonate is consumed under control of MCCC1, MCCC2 [PMID 7059658, 7356336, 11170888, 11181649, 11406611, 16023992].
4-methyl-2-oxopentanoate is consumed under control of BCKDHA, BCKDHB, DBT, DLD [PMID 1429740, 2188967, 2365818, 2914958, 7918575, 10745006 and 2 more].
(3S)-3-hydroxy-3-methylglutaryl-CoA(5-) is consumed under control of HMGCLL1 [PMID 22847177, 22865860]; HMGCL [PMID 8027038].
coenzyme A(4-) is consumed under control of BCKDHA, DBT [PMID 1429740, 2188967, 2365818, 2914958, 3718468, 7918575 and 4 more]; BCKDHB [PMID 1429740, 2188967, 2365818, 2699399, 2914958, 3718468 and 6 more]; DLD [PMID 1429740, 1542694, 2188967, 2365818, 2914958, 3174635 and 16 more].
3-methylbut-2-enoyl-CoA(4-) is consumed under control of MCCC1, MCCC2 [PMID 7356336, 11170888, 11181649, 11406611, 16023992].
isovaleryl-CoA(4-) is consumed under control of IVD [PMID 3597357, 6928646, 7640268, 9214289].
L-leucine zwitterion is consumed under control of BCAT1 [PMID 6933702, 16141215]; BCAT2 [PMID 6933702, 9165094, 11264579, 12269802].
trans-3-methylglutaconyl-CoA is used to produce (3S)-3-hydroxy-3-methylglutaryl-CoA(5-) [PMID 3082934, 11738050, 12434311].
2-oxoglutarate(2-) is used to produce 4-methyl-2-oxopentanoate [PMID 6933702, 9165094, 11264579, 12269802, 16141215]; L-glutamate(1-) [PMID 429360, 454616, 754189, 1737786, 1931970, 1973834 and 49 more].
Each of hydrogencarbonate, 3-methylbut-2-enoyl-CoA(4-) is used to produce trans-3-methylglutaconyl-CoA [PMID 7356336, 11181649, 11406611, 16023992].
4-methyl-2-oxopentanoate is used to produce isovaleryl-CoA(4-) [PMID 1429740, 2188967, 2914958, 7918575, 10745006, 11839747 and 1 more].
(3S)-3-hydroxy-3-methylglutaryl-CoA(5-) is used to produce acetoacetate, acetyl-CoA(4-) [PMID 22847177, 22865860].
coenzyme A(4-) is used to produce isovaleryl-CoA(4-) [PMID 1429740, 1943690, 2188967, 2914958, 3707752, 7918575 and 5 more].
isovaleryl-CoA(4-) is used to produce 3-methylbut-2-enoyl-CoA(4-) [PMID 3597357, 6928646, 9214289].
L-leucine zwitterion is used to produce 4-methyl-2-oxopentanoate, L-glutamate(1-) [PMID 9165094, 11264579, 12269802, 16141215].
AUH controls production of (3S)-3-hydroxy-3-methylglutaryl-CoA(5-) [PMID 3082934, 11738050, 12434311].
BCAT1 controls production of 4-methyl-2-oxopentanoate, L-glutamate(1-) [PMID 6933702, 9165094, 16141215].
BCAT2 controls production of 4-methyl-2-oxopentanoate [PMID 6933702, 9165094, 11264579, 12269802]; L-glutamate(1-) [PMID 6933702, 9165094, 11170829, 11264579, 12269802].
Each of BCKDHA, BCKDHB, DBT, DLD controls production of isovaleryl-CoA(4-) [PMID 1429740, 2188967, 2365818, 2914958, 7918575, 10745006 and 2 more].
HMGCL controls production of acetoacetate [PMID 8027038, 11111079, 11129331]; acetyl-CoA(4-) [PMID 8027038, 8440722, 11111079, 11129331].
HMGCLL1 controls production of acetoacetate, acetyl-CoA(4-) [PMID 22847177, 22865860].
IVD controls production of 3-methylbut-2-enoyl-CoA(4-) [PMID 3597357, 6928646, 7640268, 9214289].
Each of MCCC1, MCCC2 controls production of trans-3-methylglutaconyl-CoA [PMID 7356336, 11170888, 11181649, 11406611, 16023992].
2-oxoglutarate(2-) reacts with L-leucine zwitterion [PMID 9165094, 11264579, 12269802, 16141215].
hydrogencarbonate reacts with 3-methylbut-2-enoyl-CoA(4-) [PMID 7356336, 11181649, 11406611, 16023992].
4-methyl-2-oxopentanoate reacts with coenzyme A(4-) [PMID 1429740, 2188967, 2914958, 7918575, 10745006, 11839747 and 1 more].
Found in complexes with one another: BCKDHA, BCKDHB, DBT, DLD [PMID 3593587, 10745006, 14681455, 17329260].
Found in complexes with one another: MCCC1, MCCC2 [PMID 14681455, 17360195, 22869039].

Genes (12): AUH, BCAT1, BCAT2, BCKDHA, BCKDHB, DBT, DLD, HMGCL, HMGCLL1, IVD, MCCC1, MCCC2
Small molecules (12): (3S)-3-hydroxy-3-methylglutaryl-CoA(5-); 2-oxoglutarate(2-); 3-methylbut-2-enoyl-CoA(4-); 4-methyl-2-oxopentanoate; L-glutamate(1-); L-leucine zwitterion; acetoacetate; acetyl-CoA(4-); coenzyme A(4-); hydrogencarbonate; isovaleryl-CoA(4-); trans-3-methylglutaconyl-CoA

Pathway: L-leucine degradation